Reaction: 3,4-Dihydroxybenzoate <-> CO2 + Catechol (SABIO-RK)
Pathways: Benzoate degradation
KEGG Reaction: R00822